Organism: Homo sapiens

Regulation collected from pathway and interaction resources:
Binding partners, no direction known: CD74 [HuRI, IntAct; PMID 32296183]

Intercellular roles and location: intracellular, plasma membrane, plasma membrane transmembrane, transmembrane, transmembrane predicted

Target: NRAC
Identifier: Q8N912
Protein name: Nutritionally-regulated adipose and cardiac enriched protein homolog